Peptidoglycan recycling in Methylobacterium nodulans (strain LMG 21967 / CNCM I-2342 / ORS 2060)

Class: Cell wall biogenesis

Member: Anhydro-N-acetylmuramic acid kinase, gene anmK (Mnod_1871), UniProt B8IS49, EC 2.7.1.170
  1,6-anhydro-N-acetyl-beta-muramate + ATP + H2O = N-acetyl-D-muramate 6-phosphate + ADP + H(+) [RHEA:24952]
  Function: Catalyzes the specific phosphorylation of 1,6-anhydro-N-acetylmuramic acid (anhMurNAc) with the simultaneous cleavage of the 1,6-anhydro ring, generating MurNAc-6-P. Is required for the utilization of anhMurNAc either imported from the medium or derived from its own cell wall murein, and thus plays a role in cell wall recycling.
  Evidence for the pathway: by sequence model
